# Kowarski syndrome
KEGG disease H02039
Category: Endocrine and metabolic disease

Kowarski syndrome is short stature associated with bioinactive growth hormone (GH). It is clinically characterized by normal or slightly increased GH secretion, pathologically low IGF-I levels, and normal catch-up growth on GH-replacement therapy. Missense mutations in the GH1 gene leading to Kowarski syndrome have been reported.

## Genes
GH1 (growth hormone 1)

## Pathways
Growth hormone synthesis, secretion and action (hsa04935)
Cytokine-cytokine receptor interaction (hsa04060)
PI3K-Akt signaling pathway (hsa04151)
Neuroactive ligand-receptor interaction (hsa04080)
JAK-STAT signaling pathway (hsa04630)

## Parent group
Growth hormone deficiency
Hypopituitarism

## Classification
Human diseases in ICD-11 classification > 05 Endocrine, nutritional or metabolic diseases > Endocrine diseases > Disorders of the pituitary hormone system > 5A61  Hypofunction or certain other specified disorders of pituitary gland

## Cross-references
ICD-11: 5A61.0
MeSH: C537505
OMIM: 262650

## References
Besson A et al. Short stature caused by a biologically inactive mutant growth hormone (GH-C53S). J Clin Endocrinol Metab 90:2493-9 (2005) doi:10.1210/jc.2004-1838
